Biotin metabolism in an organism that the file does not name
Subsystem of OptFlux repository model iCyj826, a genome-scale metabolic model of an organism that the file does not name. It holds 3 reactions and 3 genes.
The model file names no subsystems; reactions are grouped by the subsystem or pathway that their identifiers have in BiGG, VMH, KEGG or MetaCyc, so a group may be only a fragment of its pathway.

1. Biotin:CoA ligase (AMP-forming), EC 6.3.4.15
   H+ + ATP + BIOT => PPi + Biotinyl-5-AMP  (cytosol)
   Genes: Cyan7822_1391

2. 7,8-Diaminononanoate:carbon-dioxide cyclo-ligase, EC 6.3.3.3
   ATP + CO2 + 7-8-Diaminononanoate => 3 H+ + ADP + Phosphate + Dethiobiotin  (cytosol)
   Genes: Cyan7822_4140

3. 6-Carboxyhexanoyl-CoA:L-alanine C-carboxyhexanoyltransferase, EC 2.3.1.47
   L-Alanine + H+ + Pimeloyl-CoA <=> CO2 + CoA + 8-Amino-7-oxononanoate  (cytosol)
   Genes: Cyan7822_4749

Genes: Cyan7822_1391, Cyan7822_4140, Cyan7822_4749